EC 1.14.19.48: tert-amyl alcohol desaturase (BRENDA)
Synonyms: MdpJ, mdpJK

Schaefer, F.; Muzica, L.; Schuster, J.; Treuter, N.; Rosell, M.; Harms, H.; Mueller, R.H.; Rohwerder, T. Formation of alkenes via degradation of tert-alkyl ethers and alcohols by Aquincola tertiaricarbonis L108 and Methylibium spp (2011), Appl. Environ. Microbiol., 77, 5981-5987.
Organisms: Aquincola tertiaricarbonis, Aquincola tertiaricarbonis L108, Methylibium petroleiphilum, Methylibium sp. R8
Protein: mdpJ (G8FRC5) [Aquincola tertiaricarbonis, Aquincola tertiaricarbonis L108]; mdpJ (G3KEB2) [Methylibium sp. R8]
Substrates and products: the enzyme also catalyses the reaction of EC 1.14.13.229, tert-butyl alcohol monooxygenase [Methylibium petroleiphilum, Aquincola tertiaricarbonis, Methylibium sp. R8, Aquincola tertiaricarbonis L108]; tert-amyl alcohol + NADPH + H+ + O2 -> isoprenyl alcohol + NADP+ + 2 H2O [Methylibium petroleiphilum, Aquincola tertiaricarbonis, Methylibium sp. R8, Aquincola tertiaricarbonis L108]
Function: physiological function (degradation of tert-amyl alcohol leads to formation of beta and gamma isomers of isoamylene. Both tert-alkyl alcohol degradation and alkene production are strictly oxygen dependent, the relative contribution of the dehydration reaction to total alcohol conversion increased with decreasing oxygen concentrations) [Methylibium petroleiphilum, Aquincola tertiaricarbonis, Methylibium sp. R8]
Names used: MdpJ [Methylibium petroleiphilum, Aquincola tertiaricarbonis, Methylibium sp. R8]

Schuster, J.; Schaefer, F.; Huebler, N.; Brandt, A.; Rosell, M.; Haertig, C.; Harms, H.; Mueller, R.H.; Rohwerder, T. Bacterial degradation of tert-amyl alcohol proceeds via hemiterpene 2-methyl-3-buten-2-ol by employing the tertiary alcohol desaturase function of the Rieske nonheme mononuclear iron oxygenase MdpJ (2012), J. Bacteriol., 194, 972-981.
Organisms: Aquincola tertiaricarbonis, Aquincola tertiaricarbonis L108
Protein: mdpJ (G8FRC5) [Aquincola tertiaricarbonis, Aquincola tertiaricarbonis L108]
Substrates and products: 3-methyl-3-pentanol + NADPH + H+ + O2 -> 3-methyl-1-penten-3-ol + NADP+ + 2 H2O [Aquincola tertiaricarbonis, Aquincola tertiaricarbonis L108]; MdpJ is not hydroxylating tert-amyl alcohol to diols but functions as a desaturase, resulting in the formation of the hemiterpene 3-methyl-1-buten-3-ol. The latter is further processed via the hemiterpenes prenol, prenal, and 3-methylcrotonic acid [Aquincola tertiaricarbonis, Aquincola tertiaricarbonis L108]; tert-amyl alcohol + NADPH + H+ + O2 -> isoprenyl alcohol + NADP+ + 2 H2O [Aquincola tertiaricarbonis, Aquincola tertiaricarbonis L108]
Function: physiological function (MdpJ knockout mutants are not able to grow on the tertiary alcohols tert-butanol and tert-amyl alcohol, whereas 2-methylpropan-1,2-diol, the putative product of tert-butanol hydroxylation by MdpJ catalysis can still be used as the sole source of energy and carbon. The postulated 2-methylpropan-1,2-diol intermediate 2-hydroxyisobutanoate is metabolized by wild-type and mutant strains at the same rates. tert-amyl alcohol and hemiterpene degradation are linked with the catabolic route of leucine) [Aquincola tertiaricarbonis]
Names used: MdpJ [Aquincola tertiaricarbonis]